unm_swuv44a (ZFIN:ZDB-GENE-150729-37)
GO-CAM causal activity model. Organism: Danio rerio.

Annotated activities:
- ZDB-GENE-150729-37 acts causally upstream of or within liver development [mutant phenotype: PMID 25824031]
- ZDB-GENE-150729-37 acts causally upstream of or within digestive tract development [mutant phenotype: PMID 25824031]